A glycan

Properties
- Mass: 837.8
- Composition: (Gal)2 (GlcNAc)1 (LFuc)2

Classification
- Glycan epitopes [br08111.html]

Name of this glycan: (Gal)2 (GlcNAc)1 (LFuc)2
KEGG glycan G00838

Cross-references
- CCSD
- :
- 15686
- 19308
- 25859
- 27452
- 35908
- 40756
- 40757
- GlyTouCan:
- G97013VN
- JCGGDB:
- JCGG-STR008326
